SynGO synapse annotation of Git1
GO-CAM causal activity model. Organism: Rattus norvegicus.
Rationale: Fig 1a; Fig S1a GIT1 is localized to GABAercic synaptic sites Neurons labeled with antibodies to GIT1, VGAT (Vesicular GABA transporter) to label inhibitory presynaptic terminals, and the g2 GABAAR subunit to label synaptic GABAAR clusters showed GIT1 was distributed along dendrites and exhibited colocalization with synaptic GABAAR clusters (Figure 1A; Figure S1A) Fig 1b GIT1 is localized to glutamatergic synaptic sites Literal "we confirm by showing that the excitatory synapse marker, homer, demonstrates 60% colocalization with GIT1 puncta (Figure 1B).". Experimental description: Experiments were done in cortical and hippocampal rat's culture Literal "Cultures of cortical and hippocampal neurons were prepared from E18 Sprague-Dawley rat embryos as described previously"
Gene products: Git1

Annotated activities:
1. activity of Git1 [cell-based assay, confocal microscopy, direct assay, immunodetection assay: PMID 25284783]
   occurs in: postsynapse (part of glutamatergic synapse (part of hippocampal formation)) [PMID 25284783]

2. activity of Git1 [cell-based assay, confocal microscopy, direct assay, immunodetection assay: PMID 25284783]
   occurs in: postsynapse (part of GABA-ergic synapse (part of brain)) [PMID 25284783]

3. activity of Git1 [cell-based assay, confocal microscopy, direct assay, immunodetection assay: PMID 25284783]
   occurs in: postsynapse (part of GABA-ergic synapse (part of hippocampal formation)) [PMID 25284783]